AMP biosynthesis via de novo pathway in Clostridium botulinum (strain Kyoto / Type A2)

Class: Purine metabolism

Sub-pathway: AMP from IMP
Step 1 of 2: Adenylosuccinate synthetase, gene purA (CLM_4121), UniProt C1FNL8, EC 6.3.4.4
  IMP + L-aspartate + GTP = N(6)-(1,2-dicarboxyethyl)-AMP + GDP + phosphate + 2 H(+) [RHEA:15753]
  Cofactors: Mg(2+)
  Location: Cytoplasm
  Evidence for the pathway: by sequence model
